# Cr2
Organism: Mus musculus
Protein name: Complement receptor type 2

Ligands in cell-cell communication lists:
1. C3 (Complement C3): listed by CellChatDB v2, CellTalkDB, ConnectomeDB2025, LIANA mouse consensus; COMPLEMENT signalling; secreted signaling; inferred from the human pair; PMID 16234578, 1386093, 30534123, 30513451, 9596584, 19164292, 30566277
2. Fcer2a: listed by CellChatDB v2, ConnectomeDB2025, LIANA mouse consensus; CD23 signalling; cell-cell contact; inferred from the human pair; PMID 16785534, 16172256, 7515913
3. C4b (Complement C4-B): listed by CellChatDB v2, LIANA mouse consensus; COMPLEMENT signalling; secreted signaling; PMID 16234578
4. C4a (Complement C4-A): listed by LIANA mouse consensus
5. Ifna1 (Interferon alpha-1): listed by ConnectomeDB2025; inferred from the human pair; PMID 16785534
6. Ifna9 (Interferon alpha-9): listed by ConnectomeDB2025; inferred from the human pair; PMID 16785534